Regulon: HrcA regulon
Species: Brucella melitensis 16M
Database: RegPrecise 3
Biological process: Heat shock response
Effector: Heat shock
Regulator family: HrcA
Regulator locus tag: BMEI1776
Regulog: HrcA - Rhizobiales
Regulator type: Transcription factor
Regulation mode: repressor
Size: 2 genes in 1 operons
Method: comparative genomics reconstruction; positions are relative to the first gene's start codon

Regulated operons:
Operon groS-groL
  Site: TTAGCACTCGGACGAATAGAGTGCTAA at -87 (score 6.7)
  groS (BMEII1047): Heat shock protein 60 family co-chaperone GroES
  groL (BMEII1048): Heat shock protein 60 family chaperone GroEL
